Gene profiles associated with TP53 status
Genomic and Proteomic Profiles Reveal the Association of Gelsolin to TP53 Status and Bladder Cancer Progression. Marta Sanchez-Carbayo, et al. Am J Pathol. 2007 Nov;171(5):1650-1658. PMC2043525, Figure 3

Gene profiles associated with TP53 status. Pathway analyses revealed the central relevance of TP53, highlighted with a blue arrow, in the signaling networks of the genes differentially expressed between cases with wild-type and mutant TP53, supporting the experimental design by which they were identified. Overexpressed genes in patients with wild-type TP53 are highlighted in red, and underexpressed probes in these cases are highlighted in green. Fold changes are indicated in parentheses with positive and negative signs, respectively.
